Pathway: selenocysteinyl-tRNA(Sec) biosynthesis
Organism: Pseudomonas paraeruginosa (strain DSM 24068 / PA7) (Pseudomonas aeruginosa (strain PA7))

Class: Aminoacyl-tRNA biosynthesis

Sub-pathway: L-seryl-tRNA(Sec) from L-serine and tRNA(Sec)
Step 1 of 1: Serine--tRNA ligase, gene serS (PSPA7_2596), UniProt A6V4H5, EC 6.1.1.11
  tRNA(Ser) + L-serine + ATP = L-seryl-tRNA(Ser) + AMP + diphosphate + H(+) [RHEA:12292]
  tRNA(Sec) + L-serine + ATP = L-seryl-tRNA(Sec) + AMP + diphosphate + H(+) [RHEA:42580]
  Location: Cytoplasm
  Function: Catalyzes the attachment of serine to tRNA(Ser). Is also able to aminoacylate tRNA(Sec) with serine, to form the misacylated tRNA L-seryl-tRNA(Sec), which will be further converted into selenocysteinyl-tRNA(Sec).
  Evidence for the pathway: by sequence model

Sub-pathway: selenocysteinyl-tRNA(Sec) from L-seryl-tRNA(Sec) (bacterial route)
Step 1 of 1: L-seryl-tRNA(Sec) selenium transferase, gene selA (PSPA7_5527), UniProt A6VCR3, EC 2.9.1.1
  L-seryl-tRNA(Sec) + selenophosphate + H(+) = L-selenocysteinyl-tRNA(Sec) + phosphate [RHEA:22728]
  Cofactors: pyridoxal 5'-phosphate
  Location: Cytoplasm
  Function: Converts seryl-tRNA(Sec) to selenocysteinyl-tRNA(Sec) required for selenoprotein biosynthesis.
  Evidence for the pathway: by sequence model
